an N-acyleicosasphing-4-enine (cpd40322) in ModelSEED biochemistry

formula C21H40NO3R, charge 0; SMILES *C(=O)N[C@@H](CO)[C@H](O)/C=C/CCCCCCCCCCCCCCC

Synonyms: N-acyl-C20 sphing-4-enine; N-acyl-C20 sphingosine; N-acyleicosasphing-4-enine; N-acyleicosasphingosine; N-acylicosasphing-4-enine; N-acylicosasphingosine

ChEBI 71986

Formed in:
- O2 + 2 H+ + Donor-H2 + an N-acyleicosasphinganine <=> 2 H2O + Sulfur-Acceptors + an N-acyleicosasphing-4-enine (rxn51655)
- O2 + 2 H+ + an N-acyleicosasphinganine + 2 Fe(II)-[cytochrome b5] <=> 2 H2O + an N-acyleicosasphing-4-enine + 2 Fe(III)-[cytochrome b5] (rxn53968)